ModelSEED biochemistry: EC 3.6.3 (part 5 of 11)

925 reactions.

H2O [inside] + ATP [inside] + beta-D-Ribofuranose [outside] => ADP [inside] + Phosphate [inside] + H+ [inside] + beta-D-Ribofuranose [inside]
  monosaccharide-transporting ATPase, rxn18435; EC 3.6.3.17; dG'0 -6.3 +/- 0.1 kcal/mol (eQuilibrator); MetaCyc 3.6.3.17-RXN; also called ATP phosphohydrolase (monosaccharide-importing)
H2O [inside] + ATP [inside] + Ribose [outside] => ADP [inside] + Phosphate [inside] + H+ [inside] + Ribose [inside]
  monosaccharide-transporting ATPase, rxn18436; EC 3.6.3.17; dG'0 -6.3 +/- 0.1 kcal/mol (eQuilibrator); MetaCyc 3.6.3.17-RXN; also called ABC-28-RXN.cp; ATP phosphohydrolase (monosaccharide-importing)
H2O [inside] + ATP [inside] + beta-L-Rhamnose [outside] => ADP [inside] + Phosphate [inside] + H+ [inside] + beta-L-Rhamnose [inside]
  monosaccharide-transporting ATPase, rxn18437; EC 3.6.3.17; dG'0 -6.3 +/- 0.1 kcal/mol (eQuilibrator); MetaCyc 3.6.3.17-RXN; also called ATP phosphohydrolase (monosaccharide-importing)
H2O [inside] + ATP [inside] + N-Acetyl-alpha-neuraminate [outside] => ADP [inside] + Phosphate [inside] + H+ [inside] + N-Acetyl-alpha-neuraminate [inside]
  monosaccharide-transporting ATPase, rxn18438; EC 3.6.3.17; dG'0 -6.3 +/- 0.1 kcal/mol (eQuilibrator); MetaCyc 3.6.3.17-RXN; also called ATP phosphohydrolase (monosaccharide-importing)
H2O [inside] + ATP [inside] + N-Acetyl-beta-neuraminate [outside] => ADP [inside] + Phosphate [inside] + H+ [inside] + N-Acetyl-beta-neuraminate [inside]
  monosaccharide-transporting ATPase, rxn18439; EC 3.6.3.17; dG'0 -6.3 +/- 0.1 kcal/mol (eQuilibrator); MetaCyc 3.6.3.17-RXN; also called ATP phosphohydrolase (monosaccharide-importing)
H2O [inside] + ATP [inside] + beta-D-galactopyranoside, 1-methylethyl [outside] => ADP [inside] + Phosphate [inside] + H+ [inside] + beta-D-galactopyranoside, 1-methylethyl [inside]
  monosaccharide-transporting ATPase, rxn18440; EC 3.6.3.17; dG'0 -6.3 +/- 0.1 kcal/mol (eQuilibrator); MetaCyc 3.6.3.17-RXN; also called ATP phosphohydrolase (monosaccharide-importing)
H2O [inside] + ATP [inside] + 2-deoxy-2-fluoro-beta-D-galactopyranosyl fluoride [outside] => ADP [inside] + Phosphate [inside] + H+ [inside] + 2-deoxy-2-fluoro-beta-D-galactopyranosyl fluoride [inside]
  monosaccharide-transporting ATPase, rxn18441; EC 3.6.3.17; dG'0 -6.3 +/- 0.1 kcal/mol (eQuilibrator); MetaCyc 3.6.3.17-RXN; also called ATP phosphohydrolase (monosaccharide-importing)
H2O [inside] + ATP [inside] + 2-aminogalactopyranose [outside] => ADP [inside] + Phosphate [inside] + H+ [inside] + 2-aminogalactopyranose [inside]
  monosaccharide-transporting ATPase, rxn18442; EC 3.6.3.17; dG'0 -6.3 +/- 0.1 kcal/mol (eQuilibrator); MetaCyc 3.6.3.17-RXN; also called ATP phosphohydrolase (monosaccharide-importing)
H2O [inside] + ATP [inside] + 1,5-anhydro-2-deoxy-D-lyxo-hex-1-enitol [outside] => ADP [inside] + Phosphate [inside] + H+ [inside] + 1,5-anhydro-2-deoxy-D-lyxo-hex-1-enitol [inside]
  monosaccharide-transporting ATPase, rxn18443; EC 3.6.3.17; dG'0 -6.3 +/- 0.1 kcal/mol (eQuilibrator); MetaCyc 3.6.3.17-RXN; also called ATP phosphohydrolase (monosaccharide-importing)
H2O [inside] + ATP [inside] + 6-deoxy-D-sorbose [outside] => ADP [inside] + Phosphate [inside] + H+ [inside] + 6-deoxy-D-sorbose [inside]
  monosaccharide-transporting ATPase, rxn18444; EC 3.6.3.17; dG'0 -6.3 +/- 0.1 kcal/mol (eQuilibrator); MetaCyc 3.6.3.17-RXN; also called ATP phosphohydrolase (monosaccharide-importing)
H2O [inside] + ATP [inside] + 5'-deoxyribose [outside] => ADP [inside] + Phosphate [inside] + H+ [inside] + 5'-deoxyribose [inside]
  monosaccharide-transporting ATPase, rxn18445; EC 3.6.3.17; dG'0 -6.3 +/- 0.1 kcal/mol (eQuilibrator); MetaCyc 3.6.3.17-RXN; also called ATP phosphohydrolase (monosaccharide-importing)
H2O [inside] + ATP [inside] + beta-D-galactofuranose [outside] => ADP [inside] + Phosphate [inside] + H+ [inside] + beta-D-galactofuranose [inside]
  monosaccharide-transporting ATPase, rxn18446; EC 3.6.3.17; dG'0 -6.3 +/- 0.1 kcal/mol (eQuilibrator); MetaCyc 3.6.3.17-RXN, TRANS-RXN0-492; also called ATP phosphohydrolase (monosaccharide-importing); Transport of beta-D-galactofuranose
H2O [inside] + ATP [inside] + alpha-D-galactofuranose [outside] => ADP [inside] + Phosphate [inside] + H+ [inside] + alpha-D-galactofuranose [inside]
  monosaccharide-transporting ATPase, rxn18447; EC 3.6.3.17; dG'0 -6.3 +/- 0.1 kcal/mol (eQuilibrator); MetaCyc 3.6.3.17-RXN, TRANS-RXN0-491; also called ATP phosphohydrolase (monosaccharide-importing); Transport of alpha-D-galactofuranose
H2O [inside] + ATP [inside] + L-Gulose [outside] => ADP [inside] + Phosphate [inside] + H+ [inside] + L-Gulose [inside]
  monosaccharide-transporting ATPase, rxn18448; EC 3.6.3.17; dG'0 -6.3 +/- 0.1 kcal/mol (eQuilibrator); MetaCyc 3.6.3.17-RXN; also called ATP phosphohydrolase (monosaccharide-importing)
H2O [inside] + ATP [inside] + D-Erythrulose [outside] => ADP [inside] + Phosphate [inside] + H+ [inside] + D-Erythrulose [inside]
  monosaccharide-transporting ATPase, rxn18449; EC 3.6.3.17; dG'0 -6.3 +/- 0.1 kcal/mol (eQuilibrator); MetaCyc 3.6.3.17-RXN; also called ATP phosphohydrolase (monosaccharide-importing)
H2O [inside] + ATP [inside] + D-Ribulose [outside] => ADP [inside] + Phosphate [inside] + H+ [inside] + D-Ribulose [inside]
  monosaccharide-transporting ATPase, rxn18450; EC 3.6.3.17; dG'0 -6.3 +/- 0.1 kcal/mol (eQuilibrator); MetaCyc 3.6.3.17-RXN; also called ATP phosphohydrolase (monosaccharide-importing)
H2O [inside] + ATP [inside] + alpha-D-talose [outside] => ADP [inside] + Phosphate [inside] + H+ [inside] + alpha-D-talose [inside]
  monosaccharide-transporting ATPase, rxn18451; EC 3.6.3.17; dG'0 -6.3 +/- 0.1 kcal/mol (eQuilibrator); MetaCyc 3.6.3.17-RXN; also called ATP phosphohydrolase (monosaccharide-importing)
H2O [inside] + ATP [inside] + D-Lyxulose [outside] => ADP [inside] + Phosphate [inside] + H+ [inside] + D-Lyxulose [inside]
  monosaccharide-transporting ATPase, rxn18452; EC 3.6.3.17; dG'0 -6.3 +/- 0.1 kcal/mol (eQuilibrator); MetaCyc 3.6.3.17-RXN; also called ATP phosphohydrolase (monosaccharide-importing)
H2O [inside] + ATP [inside] + D-Erythrose [outside] => ADP [inside] + Phosphate [inside] + H+ [inside] + D-Erythrose [inside]
  monosaccharide-transporting ATPase, rxn18453; EC 3.6.3.17; dG'0 -6.3 +/- 0.1 kcal/mol (eQuilibrator); MetaCyc 3.6.3.17-RXN; also called ATP phosphohydrolase (monosaccharide-importing)
H2O [inside] + ATP [inside] + L-Erythrulose [outside] => ADP [inside] + Phosphate [inside] + H+ [inside] + L-Erythrulose [inside]
  monosaccharide-transporting ATPase, rxn18454; EC 3.6.3.17; dG'0 -6.3 +/- 0.1 kcal/mol (eQuilibrator); MetaCyc 3.6.3.17-RXN; also called ATP phosphohydrolase (monosaccharide-importing)
H2O [inside] + ATP [inside] + D-Chondrosamine [outside] => ADP [inside] + Phosphate [inside] + H+ [inside] + D-Chondrosamine [inside]
  monosaccharide-transporting ATPase, rxn18455; EC 3.6.3.17; dG'0 -6.3 +/- 0.1 kcal/mol (eQuilibrator); MetaCyc 3.6.3.17-RXN; also called ATP phosphohydrolase (monosaccharide-importing)
H2O [inside] + ATP [inside] + beta D-Galactose [outside] => ADP [inside] + Phosphate [inside] + H+ [inside] + beta D-Galactose [inside]
  monosaccharide-transporting ATPase, rxn18456; EC 3.6.3.17; dG'0 -6.3 +/- 0.1 kcal/mol (eQuilibrator); MetaCyc 3.6.3.17-RXN; Rhea 30011, 30012, 30013, 30014; also called ABC-18-RXN.cp; ATP phosphohydrolase (monosaccharide-importing)
H2O [inside] + ATP [inside] + beta-D-Glucose [outside] => ADP [inside] + Phosphate [inside] + H+ [inside] + beta-D-Glucose [inside]
  monosaccharide-transporting ATPase, rxn18457; EC 3.6.3.17; dG'0 -6.3 +/- 0.1 kcal/mol (eQuilibrator); MetaCyc 3.6.3.17-RXN; also called ATP phosphohydrolase (monosaccharide-importing)
H2O [inside] + ATP [inside] + D-Glyceraldehyde [outside] => ADP [inside] + Phosphate [inside] + H+ [inside] + D-Glyceraldehyde [inside]
  monosaccharide-transporting ATPase, rxn18458; EC 3.6.3.17; dG'0 -6.3 +/- 0.1 kcal/mol (eQuilibrator); MetaCyc 3.6.3.17-RXN; also called ATP phosphohydrolase (monosaccharide-importing)
H2O [inside] + ATP [inside] + D-Gulose [outside] => ADP [inside] + Phosphate [inside] + H+ [inside] + D-Gulose [inside]
  monosaccharide-transporting ATPase, rxn18459; EC 3.6.3.17; dG'0 -6.3 +/- 0.1 kcal/mol (eQuilibrator); MetaCyc 3.6.3.17-RXN; also called ATP phosphohydrolase (monosaccharide-importing)
H2O [inside] + ATP [inside] + D-Idose [outside] => ADP [inside] + Phosphate [inside] + H+ [inside] + D-Idose [inside]
  monosaccharide-transporting ATPase, rxn18460; EC 3.6.3.17; dG'0 -6.3 +/- 0.1 kcal/mol (eQuilibrator); MetaCyc 3.6.3.17-RXN; also called ATP phosphohydrolase (monosaccharide-importing)
H2O [inside] + ATP [inside] + L-Fuculose [outside] => ADP [inside] + Phosphate [inside] + H+ [inside] + L-Fuculose [inside]
  monosaccharide-transporting ATPase, rxn18461; EC 3.6.3.17; dG'0 -6.3 +/- 0.1 kcal/mol (eQuilibrator); MetaCyc 3.6.3.17-RXN; also called ATP phosphohydrolase (monosaccharide-importing)
H2O [inside] + ATP [inside] + beta-L-galactose [outside] => ADP [inside] + Phosphate [inside] + H+ [inside] + beta-L-galactose [inside]
  monosaccharide-transporting ATPase, rxn18462; EC 3.6.3.17; dG'0 -6.3 +/- 0.1 kcal/mol (eQuilibrator); MetaCyc 3.6.3.17-RXN; also called ATP phosphohydrolase (monosaccharide-importing)
H2O [inside] + ATP [inside] + L-Glycerose [outside] => ADP [inside] + Phosphate [inside] + H+ [inside] + L-Glycerose [inside]
  monosaccharide-transporting ATPase, rxn18463; EC 3.6.3.17; dG'0 -6.3 +/- 0.1 kcal/mol (eQuilibrator); MetaCyc 3.6.3.17-RXN; also called ATP phosphohydrolase (monosaccharide-importing)
H2O [inside] + ATP [inside] + beta-L-lyxopyranose [outside] => ADP [inside] + Phosphate [inside] + H+ [inside] + beta-L-lyxopyranose [inside]
  monosaccharide-transporting ATPase, rxn18464; EC 3.6.3.17; dG'0 -6.3 +/- 0.1 kcal/mol (eQuilibrator); MetaCyc 3.6.3.17-RXN; also called ATP phosphohydrolase (monosaccharide-importing)
H2O [inside] + ATP [inside] + L-Ribulose [outside] => ADP [inside] + Phosphate [inside] + H+ [inside] + L-Ribulose [inside]
  monosaccharide-transporting ATPase, rxn18465; EC 3.6.3.17; dG'0 -6.3 +/- 0.1 kcal/mol (eQuilibrator); MetaCyc 3.6.3.17-RXN; also called ATP phosphohydrolase (monosaccharide-importing)
H2O [inside] + ATP [inside] + C11476 [outside] => ADP [inside] + Phosphate [inside] + H+ [inside] + C11476 [inside]
  monosaccharide-transporting ATPase, rxn18466; EC 3.6.3.17; dG'0 -6.3 +/- 0.1 kcal/mol (eQuilibrator); MetaCyc 3.6.3.17-RXN; also called ATP phosphohydrolase (monosaccharide-importing)
H2O [inside] + ATP [inside] + L-Lyxulose [outside] => ADP [inside] + Phosphate [inside] + H+ [inside] + L-Lyxulose [inside]
  monosaccharide-transporting ATPase, rxn18467; EC 3.6.3.17; dG'0 -6.3 +/- 0.1 kcal/mol (eQuilibrator); MetaCyc 3.6.3.17-RXN; also called ATP phosphohydrolase (monosaccharide-importing)
H2O [inside] + ATP [inside] + D-Lyxose [outside] => ADP [inside] + Phosphate [inside] + H+ [inside] + D-Lyxose [inside]
  monosaccharide-transporting ATPase, rxn18468; EC 3.6.3.17; dG'0 -6.3 +/- 0.1 kcal/mol (eQuilibrator); MetaCyc 3.6.3.17-RXN; also called ATP phosphohydrolase (monosaccharide-importing)
H2O [inside] + ATP [inside] + N-Acetyl-alpha-D-glucosamine 1-phosphate [outside] => ADP [inside] + Phosphate [inside] + H+ [inside] + N-Acetyl-alpha-D-glucosamine 1-phosphate [inside]
  monosaccharide-transporting ATPase, rxn18469; EC 3.6.3.17; dG'0 -6.3 +/- 0.1 kcal/mol (eQuilibrator); MetaCyc 3.6.3.17-RXN; also called ATP phosphohydrolase (monosaccharide-importing)
H2O [inside] + ATP [inside] + N-Acetyl-beta-D-glucosamine [outside] => ADP [inside] + Phosphate [inside] + H+ [inside] + N-Acetyl-beta-D-glucosamine [inside]
  monosaccharide-transporting ATPase, rxn18470; EC 3.6.3.17; dG'0 -6.3 +/- 0.1 kcal/mol (eQuilibrator); MetaCyc 3.6.3.17-RXN; also called ATP phosphohydrolase (monosaccharide-importing)
H2O [inside] + ATP [inside] + N-acetyl-beta-D-mannosamine [outside] => ADP [inside] + Phosphate [inside] + H+ [inside] + N-acetyl-beta-D-mannosamine [inside]
  monosaccharide-transporting ATPase, rxn18471; EC 3.6.3.17; dG'0 -6.3 +/- 0.1 kcal/mol (eQuilibrator); MetaCyc 3.6.3.17-RXN; also called ATP phosphohydrolase (monosaccharide-importing)
H2O [inside] + ATP [inside] + N-Acetylmuramate [outside] => ADP [inside] + Phosphate [inside] + H+ [inside] + N-Acetylmuramate [inside]
  monosaccharide-transporting ATPase, rxn18472; EC 3.6.3.17; dG'0 -6.3 +/- 0.1 kcal/mol (eQuilibrator); MetaCyc 3.6.3.17-RXN; also called ATP phosphohydrolase (monosaccharide-importing)
H2O [inside] + ATP [inside] + D-Psicose [outside] => ADP [inside] + Phosphate [inside] + H+ [inside] + D-Psicose [inside]
  monosaccharide-transporting ATPase, rxn18473; EC 3.6.3.17; dG'0 -6.3 +/- 0.1 kcal/mol (eQuilibrator); MetaCyc 3.6.3.17-RXN; also called ATP phosphohydrolase (monosaccharide-importing)
H2O [inside] + ATP [inside] + alpha-L-Rhamnose [outside] => ADP [inside] + Phosphate [inside] + H+ [inside] + alpha-L-Rhamnose [inside]
  monosaccharide-transporting ATPase, rxn18474; EC 3.6.3.17; dG'0 -6.3 +/- 0.1 kcal/mol (eQuilibrator); MetaCyc 3.6.3.17-RXN; also called ATP phosphohydrolase (monosaccharide-importing)
H2O [inside] + ATP [inside] + L-Rhamnulose [outside] => ADP [inside] + Phosphate [inside] + H+ [inside] + L-Rhamnulose [inside]
  monosaccharide-transporting ATPase, rxn18475; EC 3.6.3.17; dG'0 -6.3 +/- 0.1 kcal/mol (eQuilibrator); MetaCyc 3.6.3.17-RXN; also called ATP phosphohydrolase (monosaccharide-importing)
H2O [inside] + ATP [inside] + Volemulose [outside] => ADP [inside] + Phosphate [inside] + H+ [inside] + Volemulose [inside]
  monosaccharide-transporting ATPase, rxn18476; EC 3.6.3.17; dG'0 -6.3 +/- 0.1 kcal/mol (eQuilibrator); MetaCyc 3.6.3.17-RXN; also called ATP phosphohydrolase (monosaccharide-importing)
H2O [inside] + ATP [inside] + D-Tagatose [outside] => ADP [inside] + Phosphate [inside] + H+ [inside] + D-Tagatose [inside]
  monosaccharide-transporting ATPase, rxn18477; EC 3.6.3.17; dG'0 -6.3 +/- 0.1 kcal/mol (eQuilibrator); MetaCyc 3.6.3.17-RXN; also called ATP phosphohydrolase (monosaccharide-importing)
H2O [inside] + ATP [inside] + butane, 2,3,4-trihydroxy-, (R*,S*)- [outside] => ADP [inside] + Phosphate [inside] + H+ [inside] + butane, 2,3,4-trihydroxy-, (R*,S*)- [inside]
  monosaccharide-transporting ATPase, rxn18478; EC 3.6.3.17; dG'0 -6.3 +/- 0.1 kcal/mol (eQuilibrator); MetaCyc 3.6.3.17-RXN; also called ATP phosphohydrolase (monosaccharide-importing)
H2O [inside] + ATP [inside] + alpha-D-Xylose [outside] => ADP [inside] + Phosphate [inside] + H+ [inside] + alpha-D-Xylose [inside]
  monosaccharide-transporting ATPase, rxn18479; EC 3.6.3.17; dG'0 -6.3 +/- 0.1 kcal/mol (eQuilibrator); MetaCyc 3.6.3.17-RXN; also called ABC-33-RXN.cp; ATP phosphohydrolase (monosaccharide-importing)
H2O [inside] + ATP [inside] + beta D-Galactose [outside] => ADP [inside] + Phosphate [inside] + H+ [inside] + beta D-Galactose [inside]
  ABC-18-RXN.cp, rxn27629; EC 3.6.3.17; dG'0 -6.3 +/- 0.1 kcal/mol (eQuilibrator); MetaCyc 3.6.3.17-RXN; Rhea 30011, 30012, 30013, 30014; also called ATP phosphohydrolase (monosaccharide-importing); monosaccharide-transporting ATPase; obsolete duplicate of rxn18456
H2O [inside] + ATP [inside] + alpha-L-arabinopyranose [outside] => ADP [inside] + Phosphate [inside] + H+ [inside] + alpha-L-arabinopyranose [inside]
  ABC-2-RXN.cp, rxn27630; EC 3.6.3.17; dG'0 -6.3 +/- 0.1 kcal/mol (eQuilibrator); MetaCyc 3.6.3.17-RXN; also called ATP phosphohydrolase (monosaccharide-importing); monosaccharide-transporting ATPase; obsolete duplicate of rxn18363
H2O [inside] + ATP [inside] + Ribose [outside] => ADP [inside] + Phosphate [inside] + H+ [inside] + Ribose [inside]
  ABC-28-RXN.cp, rxn27634; EC 3.6.3.17; dG'0 -6.3 +/- 0.1 kcal/mol (eQuilibrator); MetaCyc 3.6.3.17-RXN; also called ATP phosphohydrolase (monosaccharide-importing); monosaccharide-transporting ATPase; obsolete duplicate of rxn18436
H2O [inside] + ATP [inside] + alpha-D-Xylose [outside] => ADP [inside] + Phosphate [inside] + H+ [inside] + alpha-D-Xylose [inside]
  ABC-33-RXN.cp, rxn27635; EC 3.6.3.17; dG'0 -6.3 +/- 0.1 kcal/mol (eQuilibrator); MetaCyc 3.6.3.17-RXN; also called ATP phosphohydrolase (monosaccharide-importing); monosaccharide-transporting ATPase; obsolete duplicate of rxn18479
H2O [inside] + ATP [inside] + alpha-D-galactofuranose [outside] => ADP [inside] + Phosphate [inside] + H+ [inside] + alpha-D-galactofuranose [inside]
  Transport of alpha-D-galactofuranose, rxn29223; EC 3.6.3.17; dG'0 -6.3 +/- 0.1 kcal/mol (eQuilibrator); MetaCyc 3.6.3.17-RXN, TRANS-RXN0-491; also called ATP phosphohydrolase (monosaccharide-importing); monosaccharide-transporting ATPase; obsolete duplicate of rxn18447
H2O [inside] + ATP [inside] + beta-D-galactofuranose [outside] => ADP [inside] + Phosphate [inside] + H+ [inside] + beta-D-galactofuranose [inside]
  Transport of beta-D-galactofuranose, rxn29224; EC 3.6.3.17; dG'0 -6.3 +/- 0.1 kcal/mol (eQuilibrator); MetaCyc 3.6.3.17-RXN, TRANS-RXN0-492; also called ATP phosphohydrolase (monosaccharide-importing); monosaccharide-transporting ATPase; obsolete duplicate of rxn18446
H2O [inside] + ATP [inside] + Maltose [outside] => ADP [inside] + Phosphate [inside] + H+ [inside] + Maltose [inside]
  TRANS-RXNAVI-26732.ce.brachyexp.CPD-3609_CPD-3609, rxn05170; EC 3.6.3.18, 3.6.3.19, 3.A.1.1.-; dG'0 -6.3 +/- 0.1 kcal/mol (eQuilibrator); MetaCyc 3.6.3.18-RXN, 3.6.3.19-RXN, ABC-16-RXN; BiGG MALTabc, MALTabcpp; Rhea 22132, 22133, 22134, 22135, 29739, 29740; also called ABC-16-RXN.cp; ATP phosphohydrolase (disaccharide-importing); ATP phosphohydrolase (maltose-importing); Maltose-ABC transport
H2O [inside] + ATP [inside] + LACT [outside] => ADP [inside] + Phosphate [inside] + H+ [inside] + LACT [inside]
  ATP phosphohydrolase (disaccharide-importing), rxn05598; EC 3.6.3.18; dG'0 -6.3 +/- 0.1 kcal/mol (eQuilibrator); MetaCyc 3.6.3.18-RXN; BiGG LCTSabc; also called Lactose transport out via ABC system; lactose transport via ABC system (import); oligosaccharide-transporting ATPase
H2O [inside] + ATP [inside] + Amylotriose [outside] => ADP [inside] + Phosphate [inside] + H+ [inside] + Amylotriose [inside]
  ATP phosphohydrolase (disaccharide-importing), rxn05608; EC 3.6.3.18; dG'0 -6.3 +/- 0.1 kcal/mol (eQuilibrator); MetaCyc 3.6.3.18-RXN, TRANS-RXN0-503; BiGG MALTTRabc, MALTTRabcpp; also called Maltotriose transport via ABC system; TRANS-RXN0-503.cp; oligosaccharide-transporting ATPase
H2O [inside] + ATP [inside] + Maltose [outside] => ADP [inside] + Phosphate [inside] + H+ [inside] + Maltose [inside]
  maltose transport via ABC system (periplasm), rxn08867; EC 3.6.3.18, 3.6.3.19, 3.A.1.1.-; dG'0 -6.3 +/- 0.1 kcal/mol (eQuilibrator); MetaCyc 3.6.3.18-RXN, 3.6.3.19-RXN, ABC-16-RXN; BiGG MALTabc, MALTabcpp; Rhea 22132, 22133, 22134, 22135, 29739, 29740; also called ABC-16-RXN.cp; ATP phosphohydrolase (disaccharide-importing); ATP phosphohydrolase (maltose-importing); Maltose-ABC transport; obsolete duplicate of rxn05170, rxn18573, rxn27628
H2O [inside] + ATP [inside] + Amylotriose [outside] => ADP [inside] + Phosphate [inside] + H+ [inside] + Amylotriose [inside]
  TRANS-RXN0-503.cp, rxn08875; EC 3.6.3.18; dG'0 -6.3 +/- 0.1 kcal/mol (eQuilibrator); MetaCyc 3.6.3.18-RXN, TRANS-RXN0-503; BiGG MALTTRabc, MALTTRabcpp; also called ATP phosphohydrolase (disaccharide-importing); Maltotriose transport via ABC system; oligosaccharide-transporting ATPase; obsolete duplicate of rxn05608
H2O [inside] + ATP [inside] + Maltotetraose [outside] => ADP [inside] + Phosphate [inside] + H+ [inside] + Maltotetraose [inside]
  TRANS-RXN0-504.cp, rxn08877; EC 3.6.3.18, 7.5.2.1; dG'0 -6.3 +/- 0.1 kcal/mol (eQuilibrator); MetaCyc 3.6.3.18-RXN, TRANS-RXN0-504; BiGG MALTTTRabc, MALTTTRabcpp; also called ATP phosphohydrolase (disaccharide-importing); maltotetraose transport via ABC system; oligosaccharide-transporting ATPase
H2O [inside] + ATP [inside] + Maltotetraose [outside] => ADP [inside] + Phosphate [inside] + H+ [inside] + Maltotetraose [inside]
  ATP phosphohydrolase (disaccharide-importing), rxn10173; EC 3.6.3.18, 7.5.2.1; dG'0 -6.3 +/- 0.1 kcal/mol (eQuilibrator); MetaCyc 3.6.3.18-RXN, TRANS-RXN0-504; BiGG MALTTTRabc, MALTTTRabcpp; also called TRANS-RXN0-504.cp; maltotetraose transport via ABC system; oligosaccharide-transporting ATPase; obsolete duplicate of rxn08877
H2O [inside] + ATP [inside] + Maltoheptaose [outside] => ADP [inside] + Phosphate [inside] + H+ [inside] + Maltoheptaose [inside]
  ATP phosphohydrolase (disaccharide-importing), rxn10833; EC 3.6.3.18; dG'0 -6.3 +/- 0.1 kcal/mol (eQuilibrator); MetaCyc 3.6.3.18-RXN; BiGG MALTHPabc; also called maltoheptaose transport via ABC system; oligosaccharide-transporting ATPase
H2O [inside] + ATP [inside] + TRHL [outside] => ADP [inside] + Phosphate [inside] + H+ [inside] + TRHL [inside]
  ATP phosphohydrolase (disaccharide-importing), rxn10839; EC 3.6.3.18; dG'0 -6.3 +/- 0.1 kcal/mol (eQuilibrator); MetaCyc 3.6.3.18-RXN, RXN-21221; BiGG TREabc; also called oligosaccharide-transporting ATPase; trehalose transport via ABC system
H2O [inside] + ATP [inside] + Oligosaccharides [outside] => ADP [inside] + Phosphate [inside] + H+ [inside] + Oligosaccharides [inside]
  ATP phosphohydrolase (disaccharide-importing), rxn18480; EC 3.6.3.18; dG'0 -6.3 +/- 0.1 kcal/mol (eQuilibrator); MetaCyc 3.6.3.18-RXN; also called oligosaccharide-transporting ATPase
H2O [inside] + ATP [inside] + 4-Deoxy-beta-D-gluc-4-enuronosyl-(1,3)-N-acetyl-D-galactosamine 6-sulfate [outside] => ADP [inside] + Phosphate [inside] + H+ [inside] + 4-Deoxy-beta-D-gluc-4-enuronosyl-(1,3)-N-acetyl-D-galactosamine 6-sulfate [inside]
  ATP phosphohydrolase (disaccharide-importing), rxn18481; EC 3.6.3.18; dG'0 -6.3 +/- 0.1 kcal/mol (eQuilibrator); MetaCyc 3.6.3.18-RXN; also called oligosaccharide-transporting ATPase
H2O [inside] + ATP [inside] + allolactose [outside] => ADP [inside] + Phosphate [inside] + H+ [inside] + allolactose [inside]
  ATP phosphohydrolase (disaccharide-importing), rxn18482; EC 3.6.3.18; dG'0 -6.3 +/- 0.1 kcal/mol (eQuilibrator); MetaCyc 3.6.3.18-RXN; also called oligosaccharide-transporting ATPase
H2O [inside] + ATP [inside] + alpha-Maltose [outside] => ADP [inside] + Phosphate [inside] + H+ [inside] + alpha-Maltose [inside]
  ATP phosphohydrolase (disaccharide-importing), rxn18483; EC 3.6.3.18; dG'0 -6.3 +/- 0.1 kcal/mol (eQuilibrator); MetaCyc 3.6.3.18-RXN; also called oligosaccharide-transporting ATPase
H2O [inside] + ATP [inside] + beta-Cellobiose [outside] => ADP [inside] + Phosphate [inside] + H+ [inside] + beta-Cellobiose [inside]
  ATP phosphohydrolase (disaccharide-importing), rxn18484; EC 3.6.3.18; dG'0 -6.3 +/- 0.1 kcal/mol (eQuilibrator); MetaCyc 3.6.3.18-RXN; also called oligosaccharide-transporting ATPase
H2O [inside] + ATP [inside] + Cellotriose [outside] => ADP [inside] + Phosphate [inside] + H+ [inside] + Cellotriose [inside]
  ATP phosphohydrolase (disaccharide-importing), rxn18485; EC 3.6.3.18; dG'0 -6.3 +/- 0.1 kcal/mol (eQuilibrator); MetaCyc 3.6.3.18-RXN; also called oligosaccharide-transporting ATPase
H2O [inside] + ATP [inside] + Chitobiose [outside] => ADP [inside] + Phosphate [inside] + H+ [inside] + Chitobiose [inside]
  ATP phosphohydrolase (disaccharide-importing), rxn18486; EC 3.6.3.18; dG'0 -6.3 +/- 0.1 kcal/mol (eQuilibrator); MetaCyc 3.6.3.18-RXN, TRANS-RXN-513; also called oligosaccharide-transporting ATPase
H2O [inside] + ATP [inside] + (1,6)-beta-galactobiose [outside] => ADP [inside] + Phosphate [inside] + H+ [inside] + (1,6)-beta-galactobiose [inside]
  ATP phosphohydrolase (disaccharide-importing), rxn18487; EC 3.6.3.18; dG'0 -6.3 +/- 0.1 kcal/mol (eQuilibrator); MetaCyc 3.6.3.18-RXN; also called oligosaccharide-transporting ATPase
H2O [inside] + ATP [inside] + trigalacturonate [outside] => ADP [inside] + Phosphate [inside] + H+ [inside] + trigalacturonate [inside]
  ATP phosphohydrolase (disaccharide-importing), rxn18488; EC 3.6.3.18; dG'0 -6.3 +/- 0.1 kcal/mol (eQuilibrator); MetaCyc 3.6.3.18-RXN; also called oligosaccharide-transporting ATPase
H2O [inside] + ATP [inside] + UDP-2,3-diacetamido-2,3-dideoxy-alpha-D-glucuronate [outside] => ADP [inside] + Phosphate [inside] + H+ [inside] + UDP-2,3-diacetamido-2,3-dideoxy-alpha-D-glucuronate [inside]
  ATP phosphohydrolase (disaccharide-importing), rxn18489; EC 3.6.3.18; dG'0 -6.3 +/- 0.1 kcal/mol (eQuilibrator); MetaCyc 3.6.3.18-RXN; also called oligosaccharide-transporting ATPase
H2O [inside] + ATP [inside] + UDP-2,3-diacetamido-2,3-dideoxy-alpha-D-mannuronate [outside] => ADP [inside] + Phosphate [inside] + H+ [inside] + UDP-2,3-diacetamido-2,3-dideoxy-alpha-D-mannuronate [inside]
  ATP phosphohydrolase (disaccharide-importing), rxn18490; EC 3.6.3.18; dG'0 -6.3 +/- 0.1 kcal/mol (eQuilibrator); MetaCyc 3.6.3.18-RXN; also called oligosaccharide-transporting ATPase
H2O [inside] + ATP [inside] + alpha-D-Aldosyl beta-D-fructoside [outside] => ADP [inside] + Phosphate [inside] + H+ [inside] + alpha-D-Aldosyl beta-D-fructoside [inside]
  ATP phosphohydrolase (disaccharide-importing), rxn18491; EC 3.6.3.18; dG'0 -6.3 +/- 0.1 kcal/mol (eQuilibrator); MetaCyc 3.6.3.18-RXN; also called oligosaccharide-transporting ATPase
H2O [inside] + ATP [inside] + alpha-D-Gal-(1->3)-alpha-D-Gal-(1->2)-beta-D-Fru [outside] => ADP [inside] + Phosphate [inside] + H+ [inside] + alpha-D-Gal-(1->3)-alpha-D-Gal-(1->2)-beta-D-Fru [inside]
  ATP phosphohydrolase (disaccharide-importing), rxn18492; EC 3.6.3.18; dG'0 -6.3 +/- 0.1 kcal/mol (eQuilibrator); MetaCyc 3.6.3.18-RXN; also called oligosaccharide-transporting ATPase
H2O [inside] + ATP [inside] + Mannosylfructose 6-phosphate [outside] => ADP [inside] + Phosphate [inside] + H+ [inside] + Mannosylfructose 6-phosphate [inside]
  ATP phosphohydrolase (disaccharide-importing), rxn18493; EC 3.6.3.18; dG'0 -6.3 +/- 0.1 kcal/mol (eQuilibrator); MetaCyc 3.6.3.18-RXN; also called oligosaccharide-transporting ATPase
H2O [inside] + ATP [inside] + Mannosylfructose [outside] => ADP [inside] + Phosphate [inside] + H+ [inside] + Mannosylfructose [inside]
  ATP phosphohydrolase (disaccharide-importing), rxn18494; EC 3.6.3.18; dG'0 -6.3 +/- 0.1 kcal/mol (eQuilibrator); MetaCyc 3.6.3.18-RXN; also called oligosaccharide-transporting ATPase
H2O [inside] + ATP [inside] + Melitose [outside] => ADP [inside] + Phosphate [inside] + H+ [inside] + Melitose [inside]
  ATP phosphohydrolase (disaccharide-importing), rxn18495; EC 3.6.3.18; dG'0 -6.3 +/- 0.1 kcal/mol (eQuilibrator); MetaCyc 3.6.3.18-RXN; also called oligosaccharide-transporting ATPase
H2O [inside] + ATP [inside] + beta-D-Galactosyl-(1->4)-L-rhamnose [outside] => ADP [inside] + Phosphate [inside] + H+ [inside] + beta-D-Galactosyl-(1->4)-L-rhamnose [inside]
  ATP phosphohydrolase (disaccharide-importing), rxn18496; EC 3.6.3.18; dG'0 -6.3 +/- 0.1 kcal/mol (eQuilibrator); MetaCyc 3.6.3.18-RXN; also called oligosaccharide-transporting ATPase
H2O [inside] + ATP [inside] + 2-(acetylamino)-4-O-(2-amino-2-deoxy-beta-D-glucopyranosyl)-2-deoxy-beta-D-glucopyranose [outside] => ADP [inside] + Phosphate [inside] + H+ [inside] + 2-(acetylamino)-4-O-(2-amino-2-deoxy-beta-D-glucopyranosyl)-2-deoxy-beta-D-glucopyranose [inside]
  ATP phosphohydrolase (disaccharide-importing), rxn18497; EC 3.6.3.18; dG'0 -6.3 +/- 0.1 kcal/mol (eQuilibrator); MetaCyc 3.6.3.18-RXN; also called oligosaccharide-transporting ATPase
H2O [inside] + ATP [inside] + Brachiose [outside] => ADP [inside] + Phosphate [inside] + H+ [inside] + Brachiose [inside]
  ATP phosphohydrolase (disaccharide-importing), rxn18498; EC 3.6.3.18; dG'0 -6.3 +/- 0.1 kcal/mol (eQuilibrator); MetaCyc 3.6.3.18-RXN; also called oligosaccharide-transporting ATPase
H2O [inside] + ATP [inside] + lychnose [outside] => ADP [inside] + Phosphate [inside] + H+ [inside] + lychnose [inside]
  ATP phosphohydrolase (disaccharide-importing), rxn18499; EC 3.6.3.18; dG'0 -6.3 +/- 0.1 kcal/mol (eQuilibrator); MetaCyc 3.6.3.18-RXN; also called oligosaccharide-transporting ATPase
H2O [inside] + ATP [inside] + stellariose [outside] => ADP [inside] + Phosphate [inside] + H+ [inside] + stellariose [inside]
  ATP phosphohydrolase (disaccharide-importing), rxn18500; EC 3.6.3.18; dG'0 -6.3 +/- 0.1 kcal/mol (eQuilibrator); MetaCyc 3.6.3.18-RXN; also called oligosaccharide-transporting ATPase
H2O [inside] + ATP [inside] + mediose [outside] => ADP [inside] + Phosphate [inside] + H+ [inside] + mediose [inside]
  ATP phosphohydrolase (disaccharide-importing), rxn18501; EC 3.6.3.18; dG'0 -6.3 +/- 0.1 kcal/mol (eQuilibrator); MetaCyc 3.6.3.18-RXN; also called oligosaccharide-transporting ATPase
H2O [inside] + ATP [inside] + 3-O-alpha-D-Mannopyranosyl-alpha-D-mannopyranose [outside] => ADP [inside] + Phosphate [inside] + H+ [inside] + 3-O-alpha-D-Mannopyranosyl-alpha-D-mannopyranose [inside]
  ATP phosphohydrolase (disaccharide-importing), rxn18502; EC 3.6.3.18; dG'0 -6.3 +/- 0.1 kcal/mol (eQuilibrator); MetaCyc 3.6.3.18-RXN; also called oligosaccharide-transporting ATPase
H2O [inside] + ATP [inside] + 3-O-(6-O-alpha-D-Xylosylphospho-alpha-D-mannopyranosyl)-alpha-D-mannopyranose [outside] => ADP [inside] + Phosphate [inside] + H+ [inside] + 3-O-(6-O-alpha-D-Xylosylphospho-alpha-D-mannopyranosyl)-alpha-D-mannopyranose [inside]
  ATP phosphohydrolase (disaccharide-importing), rxn18503; EC 3.6.3.18; dG'0 -6.3 +/- 0.1 kcal/mol (eQuilibrator); MetaCyc 3.6.3.18-RXN; also called oligosaccharide-transporting ATPase
H2O [inside] + ATP [inside] + Xylobiose [outside] => ADP [inside] + Phosphate [inside] + H+ [inside] + Xylobiose [inside]
  ATP phosphohydrolase (disaccharide-importing), rxn18504; EC 3.6.3.18; dG'0 -6.3 +/- 0.1 kcal/mol (eQuilibrator); MetaCyc 3.6.3.18-RXN; also called oligosaccharide-transporting ATPase
H2O [inside] + ATP [inside] + 2-O-(4-deoxy-beta-L-threo-hex-4-enopyranuronosyl)-alpha-L-rhamnopyranose [outside] => ADP [inside] + Phosphate [inside] + H+ [inside] + 2-O-(4-deoxy-beta-L-threo-hex-4-enopyranuronosyl)-alpha-L-rhamnopyranose [inside]
  ATP phosphohydrolase (disaccharide-importing), rxn18505; EC 3.6.3.18; dG'0 -6.3 +/- 0.1 kcal/mol (eQuilibrator); MetaCyc 3.6.3.18-RXN; also called oligosaccharide-transporting ATPase
H2O [inside] + ATP [inside] + avilamycin A [outside] => ADP [inside] + Phosphate [inside] + H+ [inside] + avilamycin A [inside]
  ATP phosphohydrolase (disaccharide-importing), rxn18506; EC 3.6.3.18; dG'0 -6.3 +/- 0.1 kcal/mol (eQuilibrator); MetaCyc 3.6.3.18-RXN; also called oligosaccharide-transporting ATPase
H2O [inside] + ATP [inside] + beta-D-4-Deoxy-delta4-GlcA-(1->4)-beta-D-Glc-(1->4)-alpha-L-Rha-(1->3)-beta-D-Glc [outside] => ADP [inside] + Phosphate [inside] + H+ [inside] + beta-D-4-Deoxy-delta4-GlcA-(1->4)-beta-D-Glc-(1->4)-alpha-L-Rha-(1->3)-beta-D-Glc [inside]
  ATP phosphohydrolase (disaccharide-importing), rxn18507; EC 3.6.3.18; dG'0 -6.3 +/- 0.1 kcal/mol (eQuilibrator); MetaCyc 3.6.3.18-RXN; also called oligosaccharide-transporting ATPase
H2O [inside] + ATP [inside] + beta-D-Glc-(1->4)-alpha-L-Rha-(1->3)-beta-D-Glc [outside] => ADP [inside] + Phosphate [inside] + H+ [inside] + beta-D-Glc-(1->4)-alpha-L-Rha-(1->3)-beta-D-Glc [inside]
  ATP phosphohydrolase (disaccharide-importing), rxn18508; EC 3.6.3.18; dG'0 -6.3 +/- 0.1 kcal/mol (eQuilibrator); MetaCyc 3.6.3.18-RXN; also called oligosaccharide-transporting ATPase
H2O [inside] + ATP [inside] + Cellotetraose [outside] => ADP [inside] + Phosphate [inside] + H+ [inside] + Cellotetraose [inside]
  ATP phosphohydrolase (disaccharide-importing), rxn18509; EC 3.6.3.18; dG'0 -6.3 +/- 0.1 kcal/mol (eQuilibrator); MetaCyc 3.6.3.18-RXN; also called oligosaccharide-transporting ATPase
H2O [inside] + ATP [inside] + xylotriose [outside] => ADP [inside] + Phosphate [inside] + H+ [inside] + xylotriose [inside]
  ATP phosphohydrolase (disaccharide-importing), rxn18510; EC 3.6.3.18; dG'0 -6.3 +/- 0.1 kcal/mol (eQuilibrator); MetaCyc 3.6.3.18-RXN; also called oligosaccharide-transporting ATPase
H2O [inside] + ATP [inside] + xylotetraose [outside] => ADP [inside] + Phosphate [inside] + H+ [inside] + xylotetraose [inside]
  ATP phosphohydrolase (disaccharide-importing), rxn18511; EC 3.6.3.18; dG'0 -6.3 +/- 0.1 kcal/mol (eQuilibrator); MetaCyc 3.6.3.18-RXN; also called oligosaccharide-transporting ATPase
H2O [inside] + ATP [inside] + Cellopentaose [outside] => ADP [inside] + Phosphate [inside] + H+ [inside] + Cellopentaose [inside]
  ATP phosphohydrolase (disaccharide-importing), rxn18512; EC 3.6.3.18; dG'0 -6.3 +/- 0.1 kcal/mol (eQuilibrator); MetaCyc 3.6.3.18-RXN; also called oligosaccharide-transporting ATPase